FGFR2 signaling through the Ras/Raf/MAPK pathway
Significantly different clinical phenotypes associated with mutations in synthesis and transamidase+remodeling glycosylphosphatidylinositol (GPI)-anchor biosynthesis genes. Leigh C. Carmody, et al. Orphanet J Rare Dis. 2020;15:40. PMC7001271, F3

Schematic representation of FGFR2 signaling through the Ras/Raf/MAPK pathway. FGFR2 and B-Raf were found 2 associated with 15 of 16 phenotypes over-represented in the Transamidase+Remodeling Group and are in signaling cascades associated with lipid rafts which contain GPI-anchored proteins. *Numerous FGFs activate the FGFR2. Only FGF2 is known to be associated with lipid rafts (purple) [–]

Text mining of the figure suggests these Homo sapiens genes: FGF1, FGF7, FGF8, FGF10, FGF11, FGF12, FGF13, FGF14, FGF23, FGF18, FGF20, FGF22, FGF2, FGF3, FGF4, FGF5, FGF6, FGF9, FGF17, FGF16, FGF19, FGF21, FGFR2, HRAS, KRAS, NRAS, FRS2, BRAF, MAP2K1, MAP2K2, MAPK3, MAPK1, ATF2, CREB5, CREB3, CREB3L3, ATF1, CREB1, CREM, CREB3L2, CREB3L1, CREB3L4
